Organism: Homo sapiens
Source: HPMR, functional category of intercellular communication
Parent category: receptor

Members (16):
- ACKR1, AVPR1A, AVPR1B, AVPR2, GPBAR1, GPER1, GPR139, GPR150, GPR151, GPR160, GPR182, GPR88, NPSR1, OXTR, P2RY8, TPRA1

Category: vasopressin oxytocin 7tm a